EC 7.2.2.8: P-type Cu+ transporter (BRENDA) (part 1 of 4)

Protein in Homo sapiens: studied in [Pilankatta 2009, Tadini-Buoninsegni 2010, Lewis 2012, Yi 2018, Li 2016]; ATP7A (Q04656) [Xie 2013, Kaler 2014, Sudhahar 2018, Comstra 2017, Acevedo 2018, Ha 2016, Rupp 2017]; ATP7B (P35670), ATP7A (Q04656) (ATP7B (P35670): ATP7B; ATP7A (Q04656): ATP7A) [Gourdon 2012, Nyasae 2014]; ATP7B (P35670) (ATP7B) [Huang 2014, Jain 2015]; ATP7B (P35670) [Mondol 2016, Hilario-Souza 2016, Jayakanthan 2017, Ponnandai Shanmugavel 2017, Yu 2018]; ATP7B (P35670), ATP7A (Q04656) [Fang 2018]; SLC31A1 (O15431) [Schwab 2016, Bossak 2018]
Natural substrates and products in Homo sapiens: ATP + H2O + Cu+[side 1] -> ADP + phosphate + Cu+[side 2] [Pilankatta 2009, Kaler 2014]; ATP + H2O + Cu+[side 1] -> ADP + phosphate + Cu+[side 2] (ATP hydrolysis supplies energy for copper transport) [Huang 2014]
Substrates and products in Homo sapiens: detection of a positive charge displacement within a single catalytic cycle of ATP7B upon addition of ATP and formation of phosphoenzyme intermediate, C983A/C985A and C575A/C578A mutants demonstrate that ATP7B activation requires a copper binding site in the N-terminus extension [Tadini-Buoninsegni 2010]; ATP7A/B ATPase utilizes ATP through formation of a phosphoenzyme intermediate whereby phosphorylation potential affects affinity and orientation of bound cation [Lewis 2012]; ATP + H2O + Cu+[side 1] -> ADP + phosphate + Cu+[side 2] (metal ion binding to the N-terminal copper-sensing domain of ATP7B) [Huang 2014]
Metals and ions in Homo sapiens: Cu+ (the enzyme contains six copper binding sites) [Pilankatta 2009]; Cu2+ (copper stabilizes the Menkes copper-transporting ATPase (Atp7a) protein expressed in rat intestinal epithelial cells. Copper has a direct influence on Atp7a protein expression independent of changes in mRNA levels) [Xie 2013]; Cu2+ (copper directs ATP7B to the apical domain of hepatic cells via basolateral endosomes) [Nyasae 2014]; copper (the four most N-terminal metal-binding domains in ATP7B, upon stoichiometric copper addition, adopt a more compact arrangement with higher thermal stability than in the absence of copper. No stable complex was found in solution between the metal-binding domains and the nucleotide-binding domain of ATP7B) [Mondol 2016]; Na+ (presence of 350 mM NaCl increases the thermal stability) [Mondol 2016]; copper [Schwab 2016]
Activators (+) in Homo sapiens: Insulin (insulin reverses the effect of copper and stimulates retrograde trafficking of ATP7B from the canalicular membranes, consistent with the enhanced ability of ATP7B to sequester copper away from the cytosol. Physiological concentrations of insulin increase endogenous ATP7B activity in cultured hepatic cells and in tissues by 40%, whereas glucagon inhibits this activity by 70%. The opposite effects of the hormones on ATP7B activity involve receptor-mediated signaling pathways and membrane-bound kinases PKA and PKB/Akt) [Hilario-Souza 2016]
Inhibitors (-) in Homo sapiens: the enzyme's heavy-metal binding domains may interact with the core of the proteins to achieve autoinhibition; the enzyme's heavy-metal binding domains may interact with the core of the proteins to achieve autoinhibition [Gourdon 2012]; glucagon (physiological concentrations of insulin increase endogenous ATP7B activity in cultured hepatic cells and in tissues by 40%, whereas glucagon inhibits this activity by 70%. The opposite effects of the hormones on ATP7B activity involve receptor-mediated signaling pathways and membrane-bound kinases PKA and PKB/Akt) [Hilario-Souza 2016]; cisplatin (comparison of different metal-binding domains of ATPases based on their reactivity towards cisplatin. The rate of platination is generally greater for holo-metal-binding domains than for apo-metal-binding domains. The platinum binding weakens the CuI coordination, but does not expel the copper ion from metal-binding domains; comparison of different metal-binding domains of ATPases based on their reactivity towards cisplatin. The rate of platination is generally greater for holo-metal-binding domains than for apo-metal-binding domains. The platinum binding weakens the CuI coordination, but does not expel the copper ion from metal-binding domains) [Fang 2018]; glyoxal-bis(N-4,4-pyrolidine-3-thiosemicarbazonato)copper(II) (treatment of SKOV-3 cells with micromolar concentrations leads to trafficking of the endogenous copper transporter ATP7A from the Golgi network to the cell membrane) [Acevedo 2018]; glyoxal-bis(N-4-methyl-3-thiosemicarbazonato)copper(II) (treatment of SKOV-3 cells with micromolar concentrations leads to trafficking of the endogenous copper transporter ATP7A from the Golgi network to the cell membrane) [Acevedo 2018]
Function in Homo sapiens: physiological function (the enzyme is required for copper homeostasis) [Pilankatta 2009]; physiological function (ATP7B is a copper dependent P-type ATPase, required for copper homeostasis) [Tadini-Buoninsegni 2010]; malfunction (copper deficiency causes Menkes disease in pediatric subjects with a phenotype underlying a X-linked recessive disorder of growth retardation, neurodegeneration, and peculiar hair. Mutations in the gene encoding the enzyme are implicated in at least two other distinctive phenotypes: occipital horn syndrome and ATP7A-related isolated distal motor neuropathy. Disorders caused by impaired ATP7A function and clinical phenotypes associated with disturbed copper metabolism involving hypotonia, seizures, developmental delay, brain atrophy, and coarse, lightly pigmented hair that rubs off easily, jowly facies, lax skin and joints, decreased bone density, bladder diverticula, gastric polyps, venous aneurysms, cardiac defects, vascular tortuousity, and blue irides, overview. The MEDNIK syndrome is caused by mutations in the s1A subunit of adaptor protein complex 1 (AP-1), which leads to detrimental effects on ATP7A trafficking) [Kaler 2014]; physiological function (enzyme ATP7A is a highly conserved ion-motive ATPase and a critical copper transport protein with multiple important cellular functions, e.g. role of ATP7A at the blood-brain and the blood-CSF barriers and the specific functions of the copper transporter in glutamatergic, acetylcholinergic, and other neurons) [Kaler 2014]; evolution (the enzyme belongs to the P-type ATPases) [Gourdon 2012]; malfunction (enzyme missense mutations are involved in Menkes disease) [Gourdon 2012]; malfunction (enzyme missense mutations are involved in Wilson's disease) [Gourdon 2012]; the enzyme shows six sequential heavy-metal binding domains (HMBD1-HMBD6) and a type-specific constellation of transmembrane helices, the heavy-metal binding domains, HMBD5 and HMBD6 are the most crucial for function, the heavy-metal binding domains may interact with the core of the proteins to achieve autoinhibition. Homology structure modeling based on the existing structure of the soluble domain and the structure of the homologous LpCopA from the bacterium Legionella pneumophila. The domains and residues involved in the catalytic phosphorylation events and copper transfer are highly conserved [Gourdon 2012]; malfunction (the loss of ATP7B activity is associated with Wilson disease, a severe hepato-neurological disorder) [Huang 2014]
Function in Homo sapiens: identification of spatial organization of N-terminal enzyme domain of ATP7B and transient functionally relevant interactions between metal-binding domains 1-3, modulation of these interactions by nanobodies in cells enhances relocalization of the endogenous enzyme toward the plasma membrane linking molecular and cellular dynamics of the transporter. Stimulation of enzyme trafficking by nanobodies in the absence of elevated copper provides direct evidence for the important role of the N-terminal enzyme domains structural dynamics in regulation of enzyme localization in a cell [Huang 2014]; physiological function (human Cu(I)-transporting ATPase ATP7B plays an essential role in maintaining cellular copper homeostasis. The enzyme transports copper to metalloenzymes undergoing functional maturation in this compartment. ATP hydrolysis supplies energy for copper transport. Upon copper elevation, enzyme ATP7B moves from the trans-Golgi network to specialized vesicles. In the vesicles, ATP7B sequesters excess copper for further export, which occurs via vesicle fusion at the plasma membrane. Following copper depletion, ATP7B returns from vesicles to the trans-Golgi network to resume its function in the biosynthesis of cuproenzymes. Role for domain dynamics in ATP7B trafficking) [Huang 2014]; malfunction (addition of high Cu2+ concentrations reduce ATP7B incorporation into AP-1-containing clathrin-coated vesicles and cause loss of trans-Golgi network localization and somatodendritic polarity of ATP7B) [Jain 2015]; physiological function (the enzyme binds to the gamma-subunit of AP-1, an effector of polarized sorting in neurons, via dileucine-dependent binding of the C-terminal tail of ATP7B. Interaction with AP-1 is critical for somatodendritic polarity of ATP7B. Altered polarity of ATP7B in polarized cell types might contribute to abnormal copper metabolism in the MEDNIK syndrome, a neurocutaneous disorder caused by mutations in the sigma1A subunit isoform of AP-1) [Jain 2015]; malfunction (Menkes disease results from loss-of-function mutations in ATP7A) [Nyasae 2014]; malfunction (Wilson's disease results from loss-of-function mutations in ATP7B. Loss of ATP7B function leads to excess Cu accumulation in the brain, kidney and particularly in the liver, owing to defective biliary Cu excretion across the apical surface of hepatocytes. Wilson's disease mutation affects the intracellular trafficking of ATP7B, while having little effect on ATPase activity itself, indicating that a mislocalization of ATP7B is sufficient to cause the disease) [Nyasae 2014]
Function in Homo sapiens: Cu-directed trans-Golgi network-to-apical trafficking occurs via a basolateral compartment in hepatocytes in vivo [Nyasae 2014]; physiological function (cellular Cu homeostasis is highly regulated and is achieved in part by two intracellular Cu-transporting P-type ATPases, ATP7A and ATP7B. When Cu is low, the enzymes pump cytosolic Cu into the luminal spaces in the secretory pathway to supply Cu to newly synthesized cuproenzymes. When Cu is high, Cu ATPases exit the trans-Golgi network in vesicles and move near the plasma membrane, where they extrude Cu from the cell) [Nyasae 2014]; physiological function (cellular Cu homeostasis is highly regulated and is achieved in part by two intracellular Cu-transporting P-type ATPases, ATP7A and ATP7B. When Cu is low, the enzymes pump cytosolic Cu into the luminal spaces in the secretory pathway to supply Cu to newly synthesized cuproenzymes. When Cu is high, Cu ATPases exit the trans-Golgi network in vesicles and move near the plasma membrane, where they extrude Cu from the cell. Cu induces an increase in the number of ATP7B vesicles, which traverse large basolateral endosomes en route to the apical domain) [Nyasae 2014]; physiological function (ATP7A interacts with hundreds of proteins present in different compartments within cells) [Comstra 2017]; physiological function (conserved oligomeric Golgi (COG) null cells possess altered content and subcellular localization of ATP7A and CTR1 (SLC31A1), the transporter required for copper uptake, as well as decreased total cellular copper, and impaired copper-dependent metabolic responses) [Comstra 2017]; physiological function (enzyme specifically transports Cu(I) , but Ctr1 peptides bind Cu(II) at an amino terminal high-affinity Cu(II), Ni(II) (ATCUN) site. Ascorbate-dependent reduction of the Cu(II)-high-affinity Cu(II), Ni(II) (ATCUN) site is possible by virtue of an adjacent bis-His motif. Changes in the sequence proximity of the high-affinity site and bis-His motif lead to significant differences in coordination structure and chemical behavior) [Schwab 2016]; physiological function (the N-terminus of CTR1 may serve as intermediate binding site during Cu(II) transfer from blood copper carriers to the transporter. Human N-terminal sequence Met-Asp-His, MDH-amide, but not MNH-amide forms a low abundance complex with non-amino terminal Cu(II)- and Ni(II)-binding site coordination involving the Met amine, His imidazole and Asp carboxylate. This species might assist Cu(II) relay down the peptide chain or its reduction to Cu(I), both necessary for the CTR1 function) [Bossak 2018]
Function in Homo sapiens: physiological function (Fe uptake and efflux are impaired by Atp7a silencing) [Ha 2016]; physiological function (RNAi knockdown of the high-affinity copper importer CTR1 results in significant viral growth defects of the influenza A virus (7.3fold reduced titer at 24 hours post-infection). Knockdown of CTR1 or the trans-Golgi copper transporter ATP7A significantly reduces polymerase activity in a minigenome assay. Both copper transporters are required for authentic viral RNA synthesis and nucleoprotein and matrix (M1) protein accumulation in the infected cell) [Rupp 2017]
Expression in Homo sapiens: copper has a direct influence on Atp7a protein expression independent of changes in mRNA levels [Xie 2013]; up-regulated (Atp7a expression is upregulated by iron chelation and copper loading. Recombinant Atp7a protein expression is induced more strongly than mRNA in the duodenum of iron-deprived rats, Atp7a expression is upregulated by iron chelation and copper loading, iron chelation increases Atp7a mRNA expression by 1.6fold, but has little effect on protein levels) [Xie 2013]
Localisation in Homo sapiens: microsome [Pilankatta 2009]; membrane [Huang 2014]; copper regulates the intracellular localization of copper transporter ATP7B, transient interactions between the N-terminal metal-binding domains and modulated intracellular localization of ATP7B, molecular mechanism [Huang 2014]; plasma membrane [Huang 2014]; trans-Golgi network (upon copper elevation, ATP7B moves from the trans-Golgi network to specialized vesicles, following copper depletion, ATP7B returns from vesicles to the trans-Golgi network) [Huang 2014]; vesicle (upon copper elevation, ATP7B moves from the trans-Golgi network to specialized vesicles, following copper depletion, ATP7B returns from vesicles to the trans-Golgi network) [Huang 2014]; endosome (high Cu2+ concentration redistributes ATP7B to late endosomes or lysosomes that move along the axon in live hippocampal neurons) [Jain 2015]; lysosome (high Cu2+ concentration redistributes ATP7B to late endosomes or lysosomes that move along the axon in live hippocampal neurons) [Jain 2015]; plasma membrane (under basal Cu2+ conditions, ATP7B is localized to the trans-Golgi network and the plasma membrane of the soma and dendrites but not the axon) [Jain 2015]; trans-Golgi network (Cu2+-regulated, dileucine-dependent localization of ATP7B to the neuronal trans-Golgi network. Under basal Cu2+ conditions, ATP7B is localized to the trans-Golgi network and the plasma membrane of the soma and dendrites but not the axon. Addition of high Cu2+ concentrations cause loss of trans-Golgi network localization and somatodendritic polarity of ATP7B. ATP7B co-localizes with sigma1B, as well as with the endogenous gamma subunit at the trans-Golgi network) [Jain 2015]; vesicle (ATP7B incorporation into AP-1-containing clathrin-coated vesicles. Addition of high Cu2+ concentrations reduce ATP7B incorporation into AP-1-containing clathrin-coated vesicle) [Jain 2015]; apical plasma membrane (luminal acidification is required for the cell to redirect ATP7B to the apical domain and maintain it there under conditions of high Cu. Deacidification prevents Cu-directed delivery to apical domain) [Nyasae 2014]; endosome (Cu2+ directs ATP7B to the apical domain of hepatic cells via basolateral endosomes) [Nyasae 2014]; plasma membrane (enzyme localization at high copper concentration) [Nyasae 2014]; plasma membrane (enzyme localization at high copper concentration. Deacidification prevents Cu-directed delivery to apical domain) [Nyasae 2014]; trans-Golgi network (enzyme localization at low copper concentration) [Nyasae 2014]
Localisation in Homo sapiens: vesicle [Nyasae 2014]; vesicle (Cu induces an increase in the number of ATP7B vesicles, which traverse large basolateral endosomes en route to the apical domain) [Nyasae 2014]; trans-Golgi network (the dimeric structure is retained during ATP7B trafficking between the intracellular compartments) [Jayakanthan 2017]; Golgi apparatus [Acevedo 2018]
Source tissue in Homo sapiens: brain [Kaler 2014]; brain (select areas of the brain, including the developing central nervous system) [Jain 2015]; central nervous system [Jain 2015]; cerebellum [Jain 2015]; hippocampus (high Cu2+ concentration redistributes ATP7B to late endosomes or lysosomes that move along the axon in live hippocampal neurons) [Jain 2015]; liver (ATP7B is mainly expressed in the liver) [Jain 2015]; neuron (enzyme ATP7B is localized to the trans-Golgi network and the plasma membrane of the soma and dendrites but not the axon. Addition of high Cu2+ concentrations cause loss of somatodendritic polarity of ATP7B. High Cu2+ concentration redistributes ATP7B to late endosomes or lysosomes that move along the axon in live hippocampal neurons) [Jain 2015]; hepatocyte (Cu-regulated localization in hepatocytes) [Nyasae 2014]; liver (Cu2+ directs ATP7B to the apical domain of hepatic cells via basolateral endosomes) [Nyasae 2014]; Cu-directed trafficking of both endogenous and exogenous ATP7B [Nyasae 2014]; WIF-B cell (Cu levels regulate the reversible trafficking of endogenous ATP7B in polarized WIF-B cells) [Nyasae 2014]; vascular smooth muscle cell [Sudhahar 2018]; Hep-G2 cell [Hilario-Souza 2016]; WIF-B9 cell (rat hepatoma/human fibroblast hybrid cell line) [Hilario-Souza 2016]; neuroblastoma cell [Comstra 2017]; SH-SY5Y cell [Comstra 2017]; HEK-293T cell [Yi 2018]; EC-109 cell [Li 2016]; esophageal squamous cell carcinoma cell [Li 2016]; HEK-293 cell [Acevedo 2018]; SKOV-3 cell [Acevedo 2018]; Caco-2 cell [Ha 2016]; A-549 cell [Rupp 2017]; lung [Rupp 2017]
Post-translational modification in Homo sapiens: phosphoprotein [Pilankatta 2009]
Variants in Homo sapiens: C983A/C985A (the mutant is less phosphorylated than the wild type enzyme) [Pilankatta 2009]; D1027N (the mutant is less phosphorylated than the wild type enzyme) [Pilankatta 2009]; C575A/C578A (mutation in the 6th copper site of the NMBD, catalytically inactive, no phosphoenzyme intermediate formed upon addition of ATP) [Tadini-Buoninsegni 2010]; C983A/C985A (mutation in the transmembrane copper binding site, TMBS, catalytically inactive, no phosphoenzyme intermediate formed upon addition of ATP) [Tadini-Buoninsegni 2010]; deletion of the four N-terminal metal-binding domains does not disrupt dimerization. Unlike the full-length ATP7B, the truncated protein is targeted primarily to vesicles [Jayakanthan 2017]; T994I (mutation is located in the sixth transmembrane domain of ATP7A, and is associated with the an adult-onset isolated distal motor neuropathy, and with an abnormal interaction with p97/valosin-containing protein. T994I substitution results in conformational exposure of the UBX domain in the third lumenal loop of ATP7A, which then binds the N-terminal domain of p97/VCP. This abnormal interaction occurs at or near the cell plasma membrane) [Yi 2018]; the presence of the most N-terminal metal-binding domain increases overall ATP7B-mediated Cu transport activity, whereas presence of the third metal-binding domain decreases the activity. Upon removal of all metal-binding domains in ATP7B, the ability to transport Cu disappears [Ponnandai Shanmugavel 2017]; G85V (mutation involved in Wilson disease. Mutation causes disruption of the structure of metal-binding domain MBD1) [Yu 2018]
Subunits in Homo sapiens: dimer (and monomer, 2 * 230000, streptavidin-tagged recombinant protein, calculated from sequence) [Jayakanthan 2017]; monomer (and dimer, 1 * 230000, streptavidin-tagged recombinant protein, calculated from sequence) [Jayakanthan 2017]
Molecular weight in Homo sapiens: 150000 Da (gel filtration) [Pilankatta 2009]; 240000 Da (and 480000, PAGE and gel filtration, streptavidin-tagged recombinant protein) [Jayakanthan 2017]; 480000 Da (and 240000, PAGE and gel filtration, streptavidin-tagged recombinant protein) [Jayakanthan 2017]
Thermal stability in Homo sapiens: 51 °C (melting temperature, apo-enzyme) [Mondol 2016]; 59 °C (melting temperature, presence of copper) [Mondol 2016]; 61 °C (melting temperature, presence of 350 mM NaCl) [Mondol 2016]
Crystal structure in Homo sapiens: structural model of a deletion mutant lacking the four N-terminal metal-binding domains [Jayakanthan 2017]; NMR structure of metal-binding domain MBD1, shows the characteristic beta,alpha,beta,beta,alpha,beta ferredoxin fold. The copper binding motif CxxC appears to experience complex dynamics [Yu 2018]
Cloning in Homo sapiens: expressed in COS-1 cells [Pilankatta 2009]; Recombinant adenovirus vector, rAdATP7Bmyc, containing CMV promoter driven WT human ATP7B cDNA, fused with 30 cmyc tag, expression in COS-1 cells [Tadini-Buoninsegni 2010]; microsomes derived from COS-1 cells infected with adenovirus vector and expressing recombinant ATP7A/B [Lewis 2012]; recombinant expression in rat intestinal epithelial IEC-6 cells, Atp7a protein expression is induced more strongly than mRNA in the duodenum of iron-deprived rats, real-time quantitative RT-PCR enzyme expression analysis [Xie 2013]; recombinant expression of the N-terminal domain of human ATP7B (N-ATP7B) fused to maltose-binding protein, and FLAG-tagged enzyme in HEK293T-Rex cells, co-expression of GFP-tagged nanoparticle in HEK-293T cells, the nanobodies bind to the distinct regions of N-ATP7B, binding sites of 2R50 and 2R51 are located within metal binding domains MBD1-4, revealing transient inter-domain interactions in N-ATP7B [Huang 2014]; recombinant expression of His-tagged MBP-fusion enzyme in Escherichia coli, overexpression of GFP-tagged ATP7B in Rattus norvegicus hippocampal neurons, co-expression with myc-tagged wild-type or V98S-mutant sigma1A, with HA-tagged wild-type or V98S-mutant sigma1B, and with HA-tagged wild-type or V98S-mutant sigma1C [Jain 2015]; expression in Escherichia coli [Fang 2018]; adenovirus-mediated expression in HEK293 cells [Jayakanthan 2017]; expression in Saccharomyces cerevisiae [Ponnandai Shanmugavel 2017]
Purification in Homo sapiens: recombinant His-tagged MBP-fusion enzyme from Escherichia coli by nickel affinity chromatography and gel filtration [Jain 2015]; in eukaryotic cells, human ATP7B forms dimers that can be purified following solubilization [Jayakanthan 2017]
Application in Homo sapiens: medicine (ATP7A protein is markedly downregulated in vessels isolated from type 2 diabetes mellitus patients. Akt2 (protein kinase B beta) activated by insulin promotes ATP7A stabilization via preventing ubiquitination/degradation as well as translocation to plasma membrane in vascular smooth muscle cells) [Sudhahar 2018]; medicine (mutation T994I is located in the sixth transmembrane domain of ATP7A, and is associated with the an adult-onset isolated distal motor neuropathy, and with an abnormal interaction with p97/valosin-containing protein. T994I substitution results in conformational exposure of the UBX domain in the third lumenal loop of ATP7A, which then binds the N-terminal domain of p97/VCP. This abnormal interaction occurs at or near the cell plasma membrane) [Yi 2018]; medicine (cisplatin-resistant cell sublines show cross-resistance to carboplatin and oxaliplatin. ATP7A expression in cisplatin-resistant cell sublines is much higher than in cisplatin-sensitive cell lines at both mRNA and protein levels. ATP7A-targeted siRNA in cisplatin-resistant cancer cells partially reverses cisplatin-resistance. It also increases cell apoptosis at different cisplatin concentrations) [Li 2016]; analysis (method to probe Cu flow through human Atox1 and copper chaperone ATP7B proteins when expressed in yeast.) [Ponnandai Shanmugavel 2017]
Names used in Homo sapiens: ATP7B [Pilankatta 2009, Tadini-Buoninsegni 2010, Lewis 2012, Gourdon 2012, Huang 2014, Jain 2015, Nyasae 2014, Mondol 2016, Fang 2018, Ponnandai Shanmugavel 2017]; Wilson disease protein [Pilankatta 2009, Fang 2018]; ATP7A [Lewis 2012, Xie 2013, Kaler 2014, Gourdon 2012, Nyasae 2014, Fang 2018, Comstra 2017, Ha 2016]; Menkes copper-transporting ATPase [Xie 2013]; copper ATPase [Kaler 2014]; copper P-type ATPase [Gourdon 2012]; Cu(I)-ATPase [Huang 2014]; Cu(I)-transporting ATPase [Huang 2014]; copper transporter [Jain 2015]; Cu ATPase [Nyasae 2014]; copper-transporting ATPase 2 [Mondol 2016]; Menke's disease protein [Fang 2018]; Ctr1 [Schwab 2016]; SLC31A1 [Schwab 2016]

References:
[Pilankatta 2009] Pilankatta, R.; Lewis, D.; Adams, C.M.; Inesi, G. High yield heterologous expression of wild-type and mutant Cu+-ATPase (ATP7B, Wilson disease protein) for functional characterization of catalytic activity and serine residues undergoing copper-dependent phosphorylation (2009), J. Biol. Chem., 284, 21307-21316.
[Tadini-Buoninsegni 2010] Tadini-Buoninsegni, F.; Bartolommei, G.; Moncelli, M.R.; Pilankatta, R.; Lewis, D.; Inesi, G. ATP dependent charge movement in ATP7B Cu+-ATPase is demonstrated by pre-steady state electrical measurements (2010), FEBS Lett., 584, 4619-4622.
[Lewis 2012] Lewis, D.; Pilankatta, R.; Inesi, G.; Bartolommei, G.; Moncelli, M.R.; Tadini-Buoninsegni, F. Distinctive features of catalytic and transport mechanisms in mammalian sarco-endoplasmic reticulum Ca2+ ATPase (SERCA) and Cu+ (ATP7A/B) ATPases (2012), J. Biol. Chem., 287, 32717-32727.
[Xie 2013] Xie, L.; Collins, J.F. Copper stabilizes the Menkes copper-transporting ATPase (Atp7a) protein expressed in rat intestinal epithelial cells (2013), Am. J. Physiol. Cell Physiol., 304, C257-C262.
[Kaler 2014] Kaler, S.G. Translational research investigations on ATP7A: an important human copper ATPase (2014), Ann. N. Y. Acad. Sci., 1314, 64-68.
[Gourdon 2012] Gourdon, P.; Sitsel, O.; Lykkegaard Karlsen, J.; Birk M?ller, L.; Nissen, P. Structural models of the human copper P-type ATPases ATP7A and ATP7B (2012), Biol. Chem., 393, 205-216.
[Huang 2014] Huang, Y.; Nokhrin, S.; Hassanzadeh-Ghassabeh, G.; Yu, C.H.; Yang, H.; Barry, A.N.; Tonelli, M.; Markley, J.L.; Muyldermans, S.; Dmitriev, O.Y.; Lutsenko, S. Interactions between metal-binding domains modulate intracellular targeting of Cu(I)-ATPase ATP7B, as revealed by nanobody binding (2014), J. Biol. Chem., 289, 32682-32693.
[Jain 2015] Jain, S.; Farias, G.G.; Bonifacino, J.S. Polarized sorting of the copper transporter ATP7B in neurons mediated by recognition of a dileucine signal by AP-1 (2015), Mol. Biol. Cell, 26, 218-228.
[Nyasae 2014] Nyasae, L.K.; Schell, M.J.; Hubbard, A.L. Copper directs ATP7B to the apical domain of hepatic cells via basolateral endosomes (2014), Traffic, 15, 1344-1365.
[Sudhahar 2018] Sudhahar, V.; Okur, M.N.; Bagi, Z.; OBryan, J.P.; Hay, N.; Makino, A.; Patel, V.S.; Phillips, S.A.; Stepp, D.; Ushio-Fukai, M.; Fukai, T. Akt2 (protein kinase B beta) stabilizes ATP7A, a copper transporter for extracellular superoxide dismutase, in vascular smooth muscle novel mechanism to limit endothelial dysfunction in type 2 diabetes mellitus (2018), Arterioscler. Thromb. Vasc. Biol., 38, 529-541 .
[Mondol 2016] Mondol, T.; Aden, J.; Wittung-Stafshede, P. Copper binding triggers compaction in N-terminal tail of human copper pump ATP7B (2016), Biochem. Biophys. Res. Commun., 470, 663-669 .
[Hilario-Souza 2016] Hilario-Souza, E.; Cuillel, M.; Mintz, E.; Charbonnier, P.; Vieyra, A.; Cassio, D.; Lowe, J. Modulation of hepatic copper-ATPase activity by insulin and glucagon involves protein kinase A (PKA) signaling pathway (2016), Biochim. Biophys. Acta, 1862, 2086-2097 .
[Fang 2018] Fang, T.; Tian, Y.; Yuan, S.; Sheng, Y.; Arnesano, F.; Natile, G.; Liu, Y. Differential reactivity of metal binding domains of copper ATPases towards cisplatin and colocalization of copper and platinum (2018), Chemistry, 24, 8999-9003 .
[Comstra 2017] Comstra, H.; McArthy, J.; Rudin-Rush, S.; Hartwig, C.; Gokhale, A.; Zlatic, S.; Blackburn, J.; Werner, E.; Petris, M.; D'Souza, P.; Panuwet, P.; Barr, D.; Lupashin, V.; Vrailas-Mortimer, A.; Faundez, V. The interactome of the copper transporter ATP7A belongs to a network of neurodevelopmental and neurodegeneration factors (2017), eLife, 6, e24722 .
[Jayakanthan 2017] Jayakanthan, S.; Braiterman, L.T.; Hasan, N.M.; Unger, V.M.; Lutsenko, S. Human copper transporter ATP7B (Wilson disease protein) forms stable dimers in vitro and in cells (2017), J. Biol. Chem., 292, 18760-18774 .
[Yi 2018] Yi, L.; Kaler, S.G. Interaction between the AAA ATPase p97/VCP and a concealed UBX domain in the copper transporter ATP7A is associated with motor neuron degeneration (2018), J. Biol. Chem., 293, 7606-7617 .
[Li 2016] Li, Z.H.; Zheng, R.; Chen, J.T.; Jia, J.; Qiu, M. The role of copper transporter ATP7A in platinum-resistance of esophageal squamous cell cancer (ESCC) (2016), J. Cancer, 7, 2085-2092 .
[Schwab 2016] Schwab, S.; Shearer, J.; Conklin, S.E.; Alies, B.; Haas, K.L. Sequence proximity between Cu(II) and Cu(I) binding sites of human copper transporter 1 model peptides defines reactivity with ascorbate and O2 (2016), J. Inorg. Biochem., 158, 70-76 .
[Bossak 2018] Bossak, K.; Drew, S.C.; Stefaniak, E.; Plonka, D.; Bonna, A.; Bal, W. The Cu(II) affinity of the N-terminus of human copper transporter CTR1 Comparison of human and mouse sequences (2018), J. Inorg. Biochem., 182, 230-237 .
[Acevedo 2018] Acevedo, K.; Hayne, D.; McInnes, L.; Noor, A.; Duncan, C.; Moujalled, D.; Volitakis, I.; Rigopoulos, A.; Barnham, K.; Villemagne, V.; White, A.; Donnelly, P. Effect of structural modifications to glyoxal-bis(thiosemicarbazonato)copper(II) complexes on cellular copper uptake, copper-mediated ATP7A trafficking, and P-glycoprotein mediated efflux (2018), J. Med. Chem., 61, 711-723 .
[Ha 2016] Ha, J.H.; Doguer, C.; Collins, J.F. Knockdown of copper-transporting ATPase 1 (Atp7a) impairs iron flux in fully-differentiated rat (IEC-6) and human (Caco-2) intestinal epithelial cells (2016), Metallomics, 8, 963-972 .
[Ponnandai Shanmugavel 2017] Ponnandai Shanmugavel, K.; Petranovic, D.; Wittung-Stafshede, P. Probing functional roles of Wilson disease protein (ATP7B) copper-binding domains in yeast (2017), Metallomics, 9, 981-988 .
[Yu 2018] Yu, C.; Lee, W.; Nokhrin, S.; Dmitriev, O. The Structure of metal binding domain 1 of the copper transporter ATP7B reveals mechanism of a singular Wilson disease mutation (2018), Sci. Rep., 8, 581 .
[Rupp 2017] Rupp, J.; Locatelli, M.; Grieser, A.; Ramos, A.; Campbell, P.; Yi, H.; Steel, J.; Burkhead, J.; Bortz, E. Host cell copper transporters CTR1 and ATP7A are important for influenza A virus replication (2017), Virol. J., 14, 1-12 .